Respiratory chain complex I, mitochondrial
Organism: Mus musculus
Source: CORUM 5.0

Subunits:
- Mtnd1
- Mtnd4
- Ndufa1
- Ndufa10
- Ndufa11
- Ndufa12
- Ndufa13
- Ndufa2
- Ndufa3
- Ndufa4
- Ndufa5
- Ndufa6
- Ndufa7
- Ndufa8
- Ndufa9
- Ndufab1
- Ndufb10
- Ndufb11
- Ndufb2
- Ndufb3
- Ndufb4
- Ndufb5
- Ndufb6
- Ndufb7
- Ndufb8
- Ndufb9
- Ndufc2
- Ndufs1
- Ndufs2
- Ndufs3
- Ndufs4
- Ndufs5
- Ndufs6
- Ndufs7
- Ndufs8
- Ndufv1
- Ndufv2
- Ndufv3
- mt-Nd3
- mt-Nd5